Reaction: Octaketide bicyclic intermediate + NADPH + H+ <=> (S)-Chiral alcohol + NADP+
KEGG reaction R09306

[Equation]
Octaketide bicyclic intermediate + NADPH + H+ <=> (S)-Chiral alcohol + NADP+

[Compounds]
  NADPH (C00005, C21H30N7O17P3)
  NADP+ (C00006, C21H29N7O17P3)
  H+ (C00080, H)
  Octaketide bicyclic intermediate (C18353, C16H13O5R)
  (S)-Chiral alcohol (C18354, C16H16O6)

[Substrate-product pairs]
  NADPH / NADP+ (RC00001)

[Pathways]
  Biosynthesis of type II polyketide products (map01057)
  Metabolic pathways (map01100)
  Biosynthesis of secondary metabolites (map01110)

[Modules]
  Dihydrokalafungin biosynthesis, octaketide => dihydrokalafungin (M00779)

[Enzymes]
  (EC 1.1.1.-)

[Orthologs]
  ketoreductase RED1 (actVI1, RED1, K05556)
